7,8-dihydroneopterin triphosphate biosynthesis in Brucella anthropi (strain ATCC 49188 / DSM 6882 / CCUG 24695 / JCM 21032 / LMG 3331 / NBRC 15819 / NCTC 12168 / Alc 37) (Ochrobactrum anthropi)

Class: Cofactor biosynthesis

Sub-pathway: 7,8-dihydroneopterin triphosphate from GTP
Step 1 of 1: GTP cyclohydrolase 1, gene folE (Oant_2158), UniProt A6X0X0, EC 3.5.4.16
  GTP + H2O = 7,8-dihydroneopterin 3'-triphosphate + formate + H(+) [RHEA:17473]
  Evidence for the pathway: by sequence model
